Co2+ (cpd00149) in ModelSEED biochemistry

formula Co, charge 2, mass 59.0; SMILES [Co+2]; InChIKey XLJKHNWPARRRJB-UHFFFAOYSA-N

Synonyms: COBALT (II) ION; Co(2+); Co(II); Co++; Co+2; CoII; Cobalt ion; Cobalt(2+)

KEGG C00175; MetaCyc CO+2; ChEBI 48828; BiGG cobalt2

Formed in:
- H2O [inside] + ATP [inside] + Co2+ [outside] => ADP [inside] + Phosphate [inside] + H+ [inside] + Co2+ [inside] (rxn05166)
- H+ [outside] + Citrate [outside] + Co2+ [outside] <=> H+ [inside] + Citrate [inside] + Co2+ [inside] (rxn05522)
- H2O [inside] + ATP [inside] + Co2+ [inside] => ADP [inside] + Phosphate [inside] + H+ [inside] + Co2+ [outside] (rxn08239)
- H+ [outside] + Co2+ [inside] <=> H+ [inside] + Co2+ [outside] (rxn08240)
- Co2+ [inside] <=> Co2+ [outside] (rxn08241)
- mql7 [outside] + 2 Co3+ [inside] <=> 2 H+ [inside] + 2 Co2+ [inside] + Menaquinone 7 [outside] (rxn13678)
- 2 Co3+ [inside] + methymenaquinol 7 [outside] <=> 2 H+ [inside] + 2 Co2+ [inside] + methylmenaquinone 7 [outside] (rxn13679)
- 2 H+ => Co2+ + Sirohydrochlorin (rxn41859, EC 4.99.1.3)
- 3 H+ + Co-precorrin-2 <=> Co2+ + Precorrin 2 (rxn49762)
Consumed in:
- H2O + ATP + Co2+ + Hydrogenobyrinate diamide <=> ADP + Phosphate + 2 H+ + Cob(II)yrinate diamide (rxn03542, EC 6.6.1.2)
- Co2+ + Sirohydrochlorin <=> 2 H+ + Cobalt-precorrin 2 (rxn04045, EC 4.99.1.3)
- Co2+ + Precorrin 2 <=> 5 H+ + Cobalt-precorrin 2 (rxn10600, EC 4.99.1.3)
- H2O + ATP + NADH + Co2+ + Hydrogenobyrinate diamide <=> NAD + ADP + Phosphate + 2 H+ + Cob(II)yrinate diamide (rxn13839)
- Co2+ + G7137-MONOMER <=> CPLX0-7619 (rxn28689)
- Co2+ + Precorrin 2 <=> 3 H+ + cobalt-dihydrosirohydrochlorin (rxn37794)
- H2O + ATP + Co2+ + hydrogenobyrinate a,c-diamide <=> ADP + Phosphate + 2 H+ + Cob(II)yrinate diamide (rxn48980)